Example of atom mappings of the 13C-labeling experiment used for isotopomer analysis
Computational data mining method for isotopomer analysis in the quantitative assessment of metabolic reprogramming. Fumio Matsuda, et al. Sci Rep. 2020;10:286. PMC6959353, F1

Example of atom mappings of the 13C-labeling experiment used for isotopomer analysis. (a) Simplified metabolic pathways related to the reductive glutamine metabolism including citrate (Cit) biosynthesis from [U-13C]glutamine (Gln) and non-labeled from glucose. (b) Simplified metabolic pathways related to the oxidative pentose phosphate pathway (oxPPP) and the Embden–Meyerhof–Parnas pathway (EMPP) from [1-13C]glucose. Filled and open circles represent 13C and 12C atoms respectively. CS: citrate synthase, PC: pyruvate carboxylase, IDHreverse: reverse reaction of isocitrate dehydrogenase. All abbreviations are described in Supplementary Table .

Possible Homo sapiens genes, matched automatically to the figure's text: PC, CS, CIT, MAL
